UBX domain-containing protein 2
KEGG ortholog K14013
Symbol: UBX2, SEL1

Pathways:
* Protein processing in endoplasmic reticulum (map04141)

Genes in model organisms:
* Saccharomyces cerevisiae (budding yeast): UBX2

References:
* Schuberth C and Buchberger A. Membrane-bound Ubx2 recruits Cdc48 to ubiquitin ligases and their substrates to ensure efficient ER-associated protein degradation. Nat Cell Biol 7:999-1006 (2005) doi:10.1038/ncb1299
* Schuberth C et al. Shp1 and Ubx2 are adaptors of Cdc48 involved in ubiquitin-dependent protein degradation. EMBO Rep 5:818-24 (2004) doi:10.1038/sj.embor.7400203
